Control of Inflammatory Responses: a New Paradigm for the Treatment of Chronic Neuronal Diseases
Control of Inflammatory Responses: a New Paradigm for the Treatment of Chronic Neuronal Diseases. Joo Hong Woo, et al. Exp Neurobiol. 2015 Jun;24(2):95-102. PMC4479815, F2

. JAK-STAT signaling as an anti-inflammatory target. JAK-STAT signaling mediates the brain inflammation induced by LPS, IFN-γ, ganglioside and thrombin. Curcumin activates SH2-containing phosphatase 2 (SHP2), while rosiglitazone and 15d-PGJ2 increase the expressions of SOCS1 and SOCS3. SHP2 and the SOCS proteins are typical negative feedback molecules of the JAK-STAT pathway.

Automatic matches of the figure's words to Homo sapiens gene names (unchecked): CISH, JAK1, JAK2, JAK3, TYK2, SLC25A3, REG1A, PTPRU, PTPN11, SOAT1, STAT1, STAT2, STAT3, STAT4, STAT6, STAT5A, STAT5B
